Curated chemical-gene interactions, Comparative Toxicogenomics Database
Organism: Ceratitis capitata

Interactions in context:
- ACHE gene results in decreased susceptibility to the compound (PMID 18625398)

Compound: Malathion (MeSH D008294)
